Peptidoglycan biosynthesis in Shigella boydii

Class: Cell wall biogenesis

Member: Alanine racemase, biosynthetic, gene alr, UniProt P0A6B6, EC 5.1.1.1
  L-alanine = D-alanine [RHEA:20249]
  Cofactors: pyridoxal 5'-phosphate
